icosapentaenoate biosynthesis IV (bacteria)

1 reaction in ModelSEED biochemistry, ordered through shared intermediates.

1. unnamed reaction (rxn47527): 13 NADPH + Acetyl-CoA + 21 H+ + 9 Malonyl-CoA <=> 8 H2O + 13 NADP + 10 CoA + 9 CO2 + Eicosapentaenoic acid

Classes: Icosapentaenoate Biosynthesis; Polyunsaturated Fatty Acid Biosynthesis; Unsaturated Fatty Acid Biosynthesis; Fatty Acid Biosynthesis; Fatty Acid and Lipid Biosynthesis